iECBD_1354: Valine, Leucine, and Isoleucine Metabolism
Organism: Escherichia coli 'BL21-Gold(DE3)pLysS AG'
16 reactions and 15 genes.

- (R)-2,3-Dihydroxy-3-methylbutanoate → 3-Methyl-2-oxobutanoate + H2O in the cytosol. Dihydroxy-acid dehydratase (2,3-dihydroxy-3-methylbutanoate) (EC 4.2.1.9), encoded by ECBD_4268.
- 3-Methyl-2-oxobutanoate + Acetyl-CoA + H2O → 3-Carboxy-3-hydroxy-4-methylpentanoate + CoA + H+ in the cytosol. 2-isopropylmalate synthase (EC 2.3.3.13), encoded by ECBD_3542.
- 2-Isopropylmaleate + H2O ⇌ 3-Carboxy-3-hydroxy-4-methylpentanoate in the cytosol. 2-isopropylmalate hydratase (EC 4.2.1.33), encoded by ECBD_3545 and ECBD_3544.
- 3-Methyl-2-oxobutanoate + L-Alanine ⇌ Pyruvate + L-Valine in the cytosol. Valine-pyruvate aminotransferase (EC 2.6.1.66), encoded by ECBD_0162.
- 2-Oxobutanoate + H+ + Pyruvate → (S)-2-Aceto-2-hydroxybutanoate + CO2 in the cytosol. 2-aceto-2-hydroxybutanoate synthase (EC 2.2.1.6), encoded by (ECBD_0033 and ECBD_0032) or (ECBD_3539 and ECBD_3538).
- (S)-2-Aceto-2-hydroxybutanoate + H+ + NADPH ⇌ (R)-2,3-Dihydroxy-3-methylpentanoate + NADP+ in the cytosol. Ketol-acid reductoisomerase (2-Acetolactate) (EC 1.1.1.86), encoded by ECBD_4265.
- (R)-2,3-Dihydroxy-3-methylpentanoate → (S)-3-Methyl-2-oxopentanoate + H2O in the cytosol. Dihydroxy-acid dehydratase (2,3-dihydroxy-3-methylpentanoate) (EC 4.2.1.9), encoded by ECBD_4268.
- 2-Oxoglutarate + L-Isoleucine ⇌ (S)-3-Methyl-2-oxopentanoate + L-Glutamate in the cytosol. Isoleucine transaminase (EC 2.6.1.42), encoded by ECBD_4269.
- 4-Methyl-2-oxopentanoate + L-Glutamate → 2-Oxoglutarate + L-Leucine in the cytosol. Leucine transaminase (irreversible) (EC 2.6.1.42, 2.6.1.6, 2.6.1.67), encoded by ECBD_4269 or ECBD_3979.
- 2-Oxoglutarate + L-Valine ⇌ 3-Methyl-2-oxobutanoate + L-Glutamate in the cytosol. Valine transaminase (EC 2.6.1.42, 2.6.1.6), encoded by ECBD_4269.
- H+ + 2 Pyruvate → (S)-2-Acetolactate + CO2 in the cytosol. Acetolactate synthase (EC 2.2.1.6), encoded by (ECBD_0033 and ECBD_0032) or (ECBD_3539 and ECBD_3538).
- (R)-2,3-Dihydroxy-3-methylbutanoate + NADP+ ⇌ (S)-2-Acetolactate + H+ + NADPH in the cytosol. Ketol-acid reductoisomerase (2,3-dihydroxy-3-methylbutanoate) (EC 1.1.1.86, 1.1.1.383), encoded by ECBD_4265.
- 3-Carboxy-2-hydroxy-4-methylpentanoate + NAD+ → 3-Carboxy-4-methyl-2-oxopentanoate + H+ + NADH in the cytosol. 3-isopropylmalate dehydrogenase (EC 1.1.1.85), encoded by ECBD_3543.
- 3-Carboxy-4-methyl-2-oxopentanoate + H+ → 4-Methyl-2-oxopentanoate + CO2 in the cytosol. 2-Oxo-4-methyl-3-carboxypentanoate decarboxylation (EC 1.1.1.85), spontaneous (no gene).
- 3-Carboxy-2-hydroxy-4-methylpentanoate ⇌ 2-Isopropylmaleate + H2O in the cytosol. 3-isopropylmalate dehydratase (EC 4.2.1.33), encoded by ECBD_3545 and ECBD_3544.
- L-Threonine → 2-Oxobutanoate + Ammonium in the cytosol. L-threonine deaminase (EC 4.3.1.19), encoded by ECBD_0623 or ECBD_4267.